hsa-miR-4537
Mus musculus, miRTarBase

Content: experimentally tested microRNA to target interactions; genes are those of the organism named

Weak evidence from HITS-CLIP聽, PMID 24038734 (2):
Srsf1 Ing5
